A biochemical reaction

Equation
Glycine + Oxaloacetate <=> Glyoxylate + L-Aspartate

Compounds
- Oxaloacetate (C00036, C4H4O5)
- Glycine (C00037, C2H5NO2)
- Glyoxylate (C00048, C2H2O3)
- L-Aspartate (C00049, C4H7NO4)

Substrate-product pairs
- Oxaloacetate / L-Aspartate (RC00006)
- Glycine / Glyoxylate (RC00018)

Pathways
- Glyoxylate and dicarboxylate metabolism (map00630)
- Metabolic pathways (map01100)
- Microbial metabolism in diverse environments (map01120)

The reaction described above: glycine:oxaloacetate aminotransferase
KEGG reaction R00373

Enzymes
- glycine---oxaloacetate transaminase (EC 2.6.1.35)

Orthologs
- glycine---oxaloacetate transaminase (bhcA, K28179)

Cross-references
- RHEA: 17144
